Guyton1972_Angiotensin (BioModels MODEL0911342562)

Publication: PMID 4334846

This a model from the article:
Circulation: overall regulation.
Guyton AC, Coleman TG, Granger HJ. Annu Rev Physiol 1972;34:13-46 4334846 ,
Abstract:
No abstract available
This model was taken from the CellML repository and automatically converted to SBML.
The original model was: Guyton AC, Coleman TG, Granger HJ. (2008) - version02
The original CellML model was created by:
Terkildsen, Jonna,
The University of Auckland
Auckland Bioengineering Institute


Rules and equations
- d(ANX1)/dt = (ANX - ANX1) / (tu * ANV)
- d(ANC)/dt = (ANPR1 - ANC) / (tu * ANT)
- MDFLW3 = MDFLW
- ANGSCR = {1 / (1 + (MDFLW3 - 1) * 72) if MDFLW3 > 1; otherwise 10 - 9 / (1 + (1 - MDFLW3) * 8)}
- ANX = (ANGSCR - 1) * ANXM
- ANPRT = (ANGSCR + ANX1) * REK
- ANPR = {1e-05 if ANPRT < 1e-05; otherwise ANPRT}
- ANPR1 = {ANGKNS if ANGKNS > 0; otherwise ANPR + ANGINF}
- ANM = ANMUL - (ANMUL - 1) / ((ANMLL - 1) / (ANMLL - ANMUL) * (ANC - 1) * ANCSNS + 1)
- ANU1 = (ANM - 1) * ANUM + 1
- ANU = {ANULL if ANU1 < ANULL; otherwise ANU1}
- ANUVN = (ANU - 1) * ANUVM + 1

Parameters
MDFLW = 1.00051; ANX1 = 0; ANC = 0.859476; ANXM = 0; ANV = 5000; REK = 1; ANGINF = 0; ANGKNS = 0; ANT = 12; Z12 = 5; ANMUL = 1.8; ANMLL = 0.7
ANCSNS = 0.4; ANULL = 0.8; ANUM = 6; ANUVM = 0; tu (time_unit) = 1 time